oxo-arpromidine
Type: synthetic organic

Targets:
H1 receptor [HRH1] (agonist, full agonist; pKi 4.5; human; PMID 16394198)
H2 receptor [HRH2] (agonist, full agonist; pKi 7.0; human; PMID 16394198)